S-adenosyl-L-methionine:demethylluteothin O-methyltransferase
KEGG reaction R12336

Equation:
S-Adenosyl-L-methionine + Demethylluteothin <=> S-Adenosyl-L-homocysteine + Luteothin

Compounds:
  S-Adenosyl-L-methionine (C00019, C15H22N6O5S)
  S-Adenosyl-L-homocysteine (C00021, C14H20N6O5S)
  Luteothin (C22079, C22H25NO5)
  Demethylluteothin (C22086, C21H23NO5)

Substrate-product pairs:
  Luteothin / Demethylluteothin (RC00392)

Enzymes:
  demethylluteothin O-methyltransferase (EC 2.1.1.353)

Orthologs:
  demethylluteothin O-methyltransferase (aurI, K23394)
